Schematic illustration of phosphorylation events in central metabolic pathways
The Phosphoproteome of the Minimal Bacterium Mycoplasma pneumoniae. Sebastian R. Schmidl, et al. Mol Cell Proteomics. 2010 Jun;9(6):1228-1242. PMC2877983, F4

Schematic illustration of phosphorylation events in central metabolic pathways of M. pneumoniae. Of the central metabolic pathways, only glycolysis is operative in M. pneumoniae, and a few carbon sources such as glucose, fructose, and glycerol can be utilized. Pyruvate can be oxidized to acetate or reduced to lactate. An incomplete pentose phosphate pathway serves to generate phosphoribosyl pyrophosphate for nucleotide biosynthesis. Phosphorylated enzymes are highlighted in gray. DHAP, dihydroxyacetone phosphate; GPC, glycerophosphorylcholine; PEP, phosphoenolpyruvate; PRPP, phosphoribosyl pyrophosphate; P, phosphate.

Text mining of the figure suggests these Homo sapiens genes: HPR, PAEP, RPE, GYPC, LDHA, PHKA2, PDHB, MAN2B1, TKT, LDHB, PTCRA, LDHC, ENO1, ENO4, ENO3, ENO2, PDHA1, VCAN, PRKG1, FBXO3
